Ampicillin
Rattus norvegicus, Comparative Toxicogenomics Database, MeSH D000667

Ampicillin results in decreased activity of protein:
- Pgd (PMID 15558954)

Interactions in context:
- [Ampicillin co-treated with Neomycin co-treated with Gentamicins co-treated with Metronidazole co-treated with Vancomycin] results in increased expression of ACAT2 protein (PMID 30545405)
- [Ampicillin co-treated with Neomycin co-treated with Gentamicins co-treated with Metronidazole co-treated with Vancomycin] results in increased expression of ACAT2L1 protein (PMID 30545405)
- [Ampicillin co-treated with Neomycin co-treated with Gentamicins co-treated with Metronidazole co-treated with Vancomycin] results in increased expression of ACE2 protein (PMID 30545405)
- [Ampicillin co-treated with Neomycin co-treated with Gentamicins co-treated with Metronidazole co-treated with Vancomycin] results in increased expression of AHSG protein (PMID 30545405)
- [Ampicillin co-treated with Neomycin co-treated with Gentamicins co-treated with Metronidazole co-treated with Vancomycin] results in increased expression of ALDOA protein (PMID 30545405)
- [Ampicillin co-treated with Neomycin co-treated with Gentamicins co-treated with Metronidazole co-treated with Vancomycin] results in increased expression of ALDOB protein (PMID 30545405)
- [Ampicillin co-treated with Neomycin co-treated with Gentamicins co-treated with Metronidazole co-treated with Vancomycin] results in decreased expression of AMY2A3 protein (PMID 30545405)
- [Ampicillin co-treated with Neomycin co-treated with Gentamicins co-treated with Metronidazole co-treated with Vancomycin] results in decreased expression of ARG2 protein (PMID 30545405)
- [Ampicillin co-treated with Neomycin co-treated with Gentamicins co-treated with Metronidazole co-treated with Vancomycin] results in increased expression of ARPC3 protein (PMID 30545405)
- [Ampicillin co-treated with Neomycin co-treated with Gentamicins co-treated with Metronidazole co-treated with Vancomycin] results in decreased expression of ASAH1 protein (PMID 30545405)
- [Ampicillin co-treated with Neomycin co-treated with Gentamicins co-treated with Metronidazole co-treated with Vancomycin] results in increased expression of ATP1A1 protein (PMID 30545405)
- [Ampicillin co-treated with Neomycin co-treated with Gentamicins co-treated with Metronidazole co-treated with Vancomycin] results in increased expression of ATP2A3 protein (PMID 30545405)
- [Ampicillin co-treated with Neomycin co-treated with Gentamicins co-treated with Metronidazole co-treated with Vancomycin] results in increased expression of ATP5MF protein (PMID 30545405)
- [Ampicillin co-treated with Neomycin co-treated with Gentamicins co-treated with Metronidazole co-treated with Vancomycin] results in increased expression of ATP5PD protein (PMID 30545405)
- [Ampicillin co-treated with Neomycin co-treated with Gentamicins co-treated with Metronidazole co-treated with Vancomycin] results in increased expression of ATP5PF protein (PMID 30545405)
- [Ampicillin co-treated with Neomycin co-treated with Gentamicins co-treated with Metronidazole co-treated with Vancomycin] results in increased expression of B3GALT5 protein (PMID 30545405)
- [Ampicillin co-treated with Neomycin co-treated with Gentamicins co-treated with Metronidazole co-treated with Vancomycin] results in increased expression of CLCA4 protein (PMID 30545405)
- [Ampicillin co-treated with Neomycin co-treated with Gentamicins co-treated with Metronidazole co-treated with Vancomycin] results in increased expression of CLDN7 protein (PMID 30545405)
- [Ampicillin co-treated with Neomycin co-treated with Gentamicins co-treated with Metronidazole co-treated with Vancomycin] results in decreased expression of CMBL protein (PMID 30545405)
- [Ampicillin co-treated with Neomycin co-treated with Gentamicins co-treated with Metronidazole co-treated with Vancomycin] results in increased expression of CNDP2 protein (PMID 30545405)
- [Ampicillin co-treated with Neomycin co-treated with Gentamicins co-treated with Metronidazole co-treated with Vancomycin] results in increased expression of COX5A protein (PMID 30545405)
- [Ampicillin co-treated with Neomycin co-treated with Gentamicins co-treated with Metronidazole co-treated with Vancomycin] results in increased expression of COX6B1 protein (PMID 30545405)
- [Ampicillin co-treated with Neomycin co-treated with Gentamicins co-treated with Metronidazole co-treated with Vancomycin] results in increased expression of COX6C2 protein (PMID 30545405)
- [Ampicillin co-treated with Neomycin co-treated with Gentamicins co-treated with Metronidazole co-treated with Vancomycin] results in increased expression of COX7A2 protein (PMID 30545405)
- [Ampicillin co-treated with Neomycin co-treated with Gentamicins co-treated with Metronidazole co-treated with Vancomycin] results in decreased expression of CTSA protein (PMID 30545405)
- [Ampicillin co-treated with Neomycin co-treated with Gentamicins co-treated with Metronidazole co-treated with Vancomycin] results in decreased expression of CYP1A2 mRNA (PMID 30545405)
- [Ampicillin co-treated with Neomycin co-treated with Gentamicins co-treated with Metronidazole co-treated with Vancomycin] results in decreased expression of CYP2C11 mRNA (PMID 30545405)
- [Ampicillin co-treated with Neomycin co-treated with Gentamicins co-treated with Metronidazole co-treated with Vancomycin] results in decreased expression of CYP2D2 mRNA (PMID 30545405)
- [Ampicillin co-treated with Neomycin co-treated with Gentamicins co-treated with Metronidazole co-treated with Vancomycin] results in decreased expression of CYP2E1 mRNA (PMID 30545405)
- [Ampicillin co-treated with Neomycin co-treated with Gentamicins co-treated with Metronidazole co-treated with Vancomycin] results in decreased expression of CYP3A2 mRNA (PMID 30545405)
- [Ampicillin co-treated with Neomycin co-treated with Gentamicins co-treated with Metronidazole co-treated with Vancomycin] results in increased expression of EPCAM protein (PMID 30545405)
- [Ampicillin co-treated with Neomycin co-treated with Gentamicins co-treated with Metronidazole co-treated with Vancomycin] results in increased expression of ETFA protein (PMID 30545405)
- [Ampicillin co-treated with Neomycin co-treated with Gentamicins co-treated with Metronidazole co-treated with Vancomycin] results in increased expression of EZR protein (PMID 30545405)
- [Ampicillin co-treated with Neomycin co-treated with Gentamicins co-treated with Metronidazole co-treated with Vancomycin] results in increased expression of GFPT2 protein (PMID 30545405)
- [Ampicillin co-treated with Neomycin co-treated with Gentamicins co-treated with Metronidazole co-treated with Vancomycin] results in increased expression of GIPC2 protein (PMID 30545405)
- [Ampicillin co-treated with Neomycin co-treated with Gentamicins co-treated with Metronidazole co-treated with Vancomycin] results in increased expression of GNG12 protein (PMID 30545405)
- [Ampicillin co-treated with Neomycin co-treated with Gentamicins co-treated with Metronidazole co-treated with Vancomycin] results in decreased expression of GPX1 protein (PMID 30545405)
- [Ampicillin co-treated with Neomycin co-treated with Gentamicins co-treated with Metronidazole co-treated with Vancomycin] results in decreased expression of GSTA3 mRNA (PMID 30545405)
- [Ampicillin co-treated with Neomycin co-treated with Gentamicins co-treated with Metronidazole co-treated with Vancomycin] results in decreased expression of GSTM2 mRNA (PMID 30545405)
- [Ampicillin co-treated with Neomycin co-treated with Gentamicins co-treated with Metronidazole co-treated with Vancomycin] results in decreased expression of HEXB protein (PMID 30545405)
- [Ampicillin co-treated with Neomycin co-treated with Gentamicins co-treated with Metronidazole co-treated with Vancomycin] results in increased expression of HNRNPH2 protein (PMID 30545405)
- [Ampicillin co-treated with Neomycin co-treated with Gentamicins co-treated with Metronidazole co-treated with Vancomycin] results in increased expression of HP protein (PMID 30545405)
- [Ampicillin co-treated with Neomycin co-treated with Gentamicins co-treated with Metronidazole co-treated with Vancomycin] results in increased expression of IGHM protein (PMID 30545405)
- Ampicillin inhibits the reaction [Aspirin promotes the reaction [Trinitrobenzenesulfonic Acid results in increased expression of IL1B mRNA]] (PMID 21893697)
- Ampicillin inhibits the reaction [Aspirin promotes the reaction [Trinitrobenzenesulfonic Acid results in increased expression of IL1B protein]] (PMID 21893697)
- Ampicillin inhibits the reaction [Celecoxib promotes the reaction [Trinitrobenzenesulfonic Acid results in increased expression of IL1B mRNA]] (PMID 21893697)
- Ampicillin inhibits the reaction [Celecoxib promotes the reaction [Trinitrobenzenesulfonic Acid results in increased expression of IL1B protein]] (PMID 21893697)
- [Ampicillin co-treated with Neomycin co-treated with Gentamicins co-treated with Metronidazole co-treated with Vancomycin] results in increased expression of KRT16 protein (PMID 30545405)
- [Ampicillin co-treated with Neomycin co-treated with Gentamicins co-treated with Metronidazole co-treated with Vancomycin] results in increased expression of LYZ2 protein (PMID 30545405)
- [Ampicillin co-treated with Neomycin co-treated with Gentamicins co-treated with Metronidazole co-treated with Vancomycin] results in increased expression of MAP1 protein (PMID 30545405)
- [Ampicillin co-treated with Neomycin co-treated with Gentamicins co-treated with Metronidazole co-treated with Vancomycin] results in increased expression of MAPK3 protein (PMID 30545405)
- Ampicillin inhibits the reaction [Indomethacin results in increased activity of MPO protein] (PMID 11686837, 11991626, 18306037)
- [Ampicillin co-treated with Neomycin co-treated with Gentamicins co-treated with Metronidazole co-treated with Vancomycin] results in increased expression of MYH14 protein (PMID 30545405)
- [Ampicillin co-treated with Neomycin co-treated with Gentamicins co-treated with Metronidazole co-treated with Vancomycin] results in increased expression of NDUFA13 protein (PMID 30545405)
- [Ampicillin co-treated with Neomycin co-treated with Gentamicins co-treated with Metronidazole co-treated with Vancomycin] results in increased expression of NDUFAB1 protein (PMID 30545405)
- Ampicillin inhibits the reaction [Aspirin promotes the reaction [Trinitrobenzenesulfonic Acid results in increased expression of NOS2 mRNA]] (PMID 21893697)
- Ampicillin inhibits the reaction [Celecoxib promotes the reaction [Trinitrobenzenesulfonic Acid results in increased expression of NOS2 mRNA]] (PMID 21893697)
- Ampicillin inhibits the reaction [Indomethacin results in increased activity of NOS2 protein] (PMID 11686837, 12568917, 15610444)
- Ampicillin inhibits the reaction [Indomethacin results in increased expression of NOS2 mRNA] (PMID 16944022, 18306037)
- [Ampicillin co-treated with Neomycin co-treated with Gentamicins co-treated with Metronidazole co-treated with Vancomycin] results in decreased expression of NPC2 protein (PMID 30545405)
- [Ampicillin co-treated with Neomycin co-treated with Gentamicins co-treated with Metronidazole co-treated with Vancomycin] results in decreased expression of PDXK protein (PMID 30545405)
- [Ampicillin co-treated with Neomycin co-treated with Gentamicins co-treated with Metronidazole co-treated with Vancomycin] results in increased expression of PFN1 protein (PMID 30545405)
- [Ampicillin co-treated with Neomycin co-treated with Gentamicins co-treated with Metronidazole co-treated with Vancomycin] results in increased expression of PGAM1 protein (PMID 30545405)
- [Ampicillin co-treated with Neomycin co-treated with Gentamicins co-treated with Metronidazole co-treated with Vancomycin] results in increased expression of PMM2 protein (PMID 30545405)
- [Ampicillin co-treated with Neomycin co-treated with Gentamicins co-treated with Metronidazole co-treated with Vancomycin] results in increased expression of PPP1CA protein (PMID 30545405)
- [Ampicillin co-treated with Neomycin co-treated with Gentamicins co-treated with Metronidazole co-treated with Vancomycin] results in increased expression of PPP1CB protein (PMID 30545405)
- [Ampicillin co-treated with Neomycin co-treated with Gentamicins co-treated with Metronidazole co-treated with Vancomycin] results in increased expression of PPP1CC protein (PMID 30545405)
- [Ampicillin co-treated with Neomycin co-treated with Gentamicins co-treated with Metronidazole co-treated with Vancomycin] results in decreased expression of PSMA3 protein (PMID 30545405)
- Ampicillin inhibits the reaction [Aspirin promotes the reaction [Trinitrobenzenesulfonic Acid results in increased expression of PTGS2 mRNA]] (PMID 21893697)
- Ampicillin inhibits the reaction [Celecoxib promotes the reaction [Trinitrobenzenesulfonic Acid results in increased expression of PTGS2 mRNA]] (PMID 21893697)
- Ampicillin inhibits the reaction [SC 560 results in increased expression of PTGS2 mRNA] (PMID 15610444)
- [Ampicillin co-treated with Neomycin co-treated with Gentamicins co-treated with Metronidazole co-treated with Vancomycin] results in decreased expression of RALB protein (PMID 30545405)
- [Ampicillin co-treated with Neomycin co-treated with Gentamicins co-treated with Metronidazole co-treated with Vancomycin] results in increased expression of RAN protein (PMID 30545405)
- [Ampicillin co-treated with Neomycin co-treated with Gentamicins co-treated with Metronidazole co-treated with Vancomycin] results in decreased expression of RIDA protein (PMID 30545405)
- [Ampicillin co-treated with Neomycin co-treated with Gentamicins co-treated with Metronidazole co-treated with Vancomycin] results in increased expression of RPL30 protein (PMID 30545405)
- [Ampicillin co-treated with Neomycin co-treated with Gentamicins co-treated with Metronidazole co-treated with Vancomycin] results in increased expression of RPN2 protein (PMID 30545405)
- [Ampicillin co-treated with Neomycin co-treated with Gentamicins co-treated with Metronidazole co-treated with Vancomycin] results in increased expression of RPS23 protein (PMID 30545405)
- [Ampicillin co-treated with Neomycin co-treated with Gentamicins co-treated with Metronidazole co-treated with Vancomycin] results in increased expression of RPS27L protein (PMID 30545405)
- [Ampicillin co-treated with Neomycin co-treated with Gentamicins co-treated with Metronidazole co-treated with Vancomycin] results in decreased expression of RT1-DMB protein (PMID 30545405)
- [Ampicillin co-treated with Neomycin co-treated with Gentamicins co-treated with Metronidazole co-treated with Vancomycin] results in increased expression of S100A10 protein (PMID 30545405)
- [Ampicillin co-treated with Neomycin co-treated with Gentamicins co-treated with Metronidazole co-treated with Vancomycin] results in increased expression of S100A11 protein (PMID 30545405)
- [Ampicillin co-treated with Neomycin co-treated with Gentamicins co-treated with Metronidazole co-treated with Vancomycin] results in decreased expression of SCARB2 protein (PMID 30545405)
- [Ampicillin co-treated with Neomycin co-treated with Gentamicins co-treated with Metronidazole co-treated with Vancomycin] results in increased expression of SERPINB6 protein (PMID 30545405)
- [Ampicillin co-treated with Neomycin co-treated with Gentamicins co-treated with Metronidazole co-treated with Vancomycin] results in increased expression of SHMT2 protein (PMID 30545405)
- Ampicillin binds to and results in decreased activity of SLC25A20 protein (PMID 18452908)
- Ampicillin inhibits the reaction [SLC25A20 protein results in increased transport of Carnitine] (PMID 18452908)
- [Ampicillin co-treated with Neomycin co-treated with Gentamicins co-treated with Metronidazole co-treated with Vancomycin] results in increased expression of SLC3A1 protein (PMID 30545405)
- [Ampicillin co-treated with Neomycin co-treated with Gentamicins co-treated with Metronidazole co-treated with Vancomycin] results in increased expression of SMPD2 protein (PMID 30545405)
- [Ampicillin co-treated with Neomycin co-treated with Gentamicins co-treated with Metronidazole co-treated with Vancomycin] results in increased expression of TARS1 protein (PMID 30545405)
- [Ampicillin co-treated with Neomycin co-treated with Gentamicins co-treated with Metronidazole co-treated with Vancomycin] results in increased expression of TM9SF2 protein (PMID 30545405)
- [Ampicillin co-treated with Neomycin co-treated with Gentamicins co-treated with Metronidazole co-treated with Vancomycin] results in increased expression of TMED10 protein (PMID 30545405)
- Ampicillin inhibits the reaction [Aspirin promotes the reaction [Trinitrobenzenesulfonic Acid results in increased expression of TNF mRNA]] (PMID 21893697)
- Ampicillin inhibits the reaction [Aspirin promotes the reaction [Trinitrobenzenesulfonic Acid results in increased expression of TNF protein]] (PMID 21893697)
- Ampicillin inhibits the reaction [Celecoxib promotes the reaction [Trinitrobenzenesulfonic Acid results in increased expression of TNF mRNA]] (PMID 21893697)
- Ampicillin inhibits the reaction [Celecoxib promotes the reaction [Trinitrobenzenesulfonic Acid results in increased expression of TNF protein]] (PMID 21893697)
- [Ampicillin co-treated with Neomycin co-treated with Gentamicins co-treated with Metronidazole co-treated with Vancomycin] results in increased expression of TUBAL3 protein (PMID 30545405)
- [Ampicillin co-treated with Neomycin co-treated with Gentamicins co-treated with Metronidazole co-treated with Vancomycin] results in increased expression of TWF1 protein (PMID 30545405)
- [Ampicillin co-treated with Neomycin co-treated with Gentamicins co-treated with Metronidazole co-treated with Vancomycin] results in increased expression of TXNDC5 protein (PMID 30545405)
- [Ampicillin co-treated with Neomycin co-treated with Gentamicins co-treated with Metronidazole co-treated with Vancomycin] results in increased expression of UQCRC1 protein (PMID 30545405)
- [Ampicillin co-treated with Neomycin co-treated with Gentamicins co-treated with Metronidazole co-treated with Vancomycin] results in increased expression of UQCRFS1 protein (PMID 30545405)
- [Ampicillin co-treated with Neomycin co-treated with Gentamicins co-treated with Metronidazole co-treated with Vancomycin] results in increased expression of UQCRH protein (PMID 30545405)
- Ampicillin inhibits the reaction [Aspirin promotes the reaction [Trinitrobenzenesulfonic Acid results in increased expression of VEGFA mRNA]] (PMID 21893697)
- Ampicillin inhibits the reaction [Celecoxib promotes the reaction [Trinitrobenzenesulfonic Acid results in increased expression of VEGFA mRNA]] (PMID 21893697)

Effects on cell and tissue processes:
- Ampicillin affects host-mediated regulation of intestinal microbiota composition, in Intestines (PMID 30545405)
- [Ampicillin co-treated with Neomycin co-treated with Gentamicins co-treated with Metronidazole co-treated with Vancomycin] affects host-mediated regulation of intestinal microbiota composition, in Intestines (PMID 30545405)
- [[Ampicillin co-treated with Neomycin co-treated with Gentamicins co-treated with Metronidazole co-treated with Vancomycin] affects host-mediated regulation of intestinal microbiota composition] which results in increased positive regulation of intestinal absorption, in Intestines (PMID 30545405)
- [Ampicillin co-treated with Neomycin co-treated with Gentamicins co-treated with Metronidazole co-treated with Vancomycin] results in increased positive regulation of intestinal absorption, in Intestines (PMID 30545405)
- [[Ampicillin co-treated with Neomycin co-treated with Gentamicins co-treated with Metronidazole co-treated with Vancomycin] results in increased positive regulation of intestinal absorption] which results in increased uptake of ametryne, in Intestines (PMID 30545405)
- [[Ampicillin co-treated with Neomycin co-treated with Gentamicins co-treated with Metronidazole co-treated with Vancomycin] results in increased positive regulation of intestinal absorption] which results in increased uptake of Atrazine, in Intestines (PMID 30545405)
- [[Ampicillin co-treated with Neomycin co-treated with Gentamicins co-treated with Metronidazole co-treated with Vancomycin] results in increased positive regulation of intestinal absorption] which results in increased uptake of metribuzin, in Intestines (PMID 30545405)
- [[Ampicillin co-treated with Neomycin co-treated with Gentamicins co-treated with Metronidazole co-treated with Vancomycin] results in increased positive regulation of intestinal absorption] which results in increased uptake of Simazine, in Intestines (PMID 30545405)
- [[Ampicillin co-treated with Neomycin co-treated with Gentamicins co-treated with Metronidazole co-treated with Vancomycin] results in increased positive regulation of intestinal absorption] which results in increased uptake of terbutylazine, in Intestines (PMID 30545405)
- Ampicillin results in increased positive regulation of intestinal absorption, in Intestines (PMID 30545405)
- [Ampicillin results in increased positive regulation of intestinal absorption] which results in increased uptake of ametryne, in Intestines (PMID 30545405)
- [Ampicillin results in increased positive regulation of intestinal absorption] which results in increased uptake of metribuzin, in Intestines (PMID 30545405)
- [Ampicillin results in increased positive regulation of intestinal absorption] which results in increased uptake of terbutylazine, in Intestines (PMID 30545405)
